Pathway figure: Overview of UPR signaling
Paper: Micro(RNA)managing Endoplasmic Reticulum Stress. Andrew E. Byrd, et al. IUBMB Life. ;65(5):373-381. PMC3637854, F2
Text mining of the figure suggests these Homo sapiens genes: ATF6, EIF2A, ATF4, XBP1

Caption: Overview of UPR signaling. Three distinct signaling pathways, originating from ER transmembrane proteins, exist in the mammalian UPR: IRE1, PERK, and ATF6. Activation of IRE1 results in the unconventional cytosolic splicing of XBP1 mRNA and subsequent generation of XBP1(S), an inducer of UPR target genes that include ER chaperones, ERAD components and vesicular trafficking genes. Activated PERK phosphorylates eIF2α, leading to a global down-regulation of de novo protein synthesis and, paradoxically, increased expression of the transcription factor ATF4. ATF4 activates expression of genes encoding protein chaperones, ERAD components, enzymes that reduce oxidative stress and proteins that function in amino acid biosynthesis and transport. Recently, each UPR pathway has been linked to expression of the pro-apoptotic transcription factor CHOP. ATF6 is transported to the Golgi apparatus upon activation, where it is cleaved by the site 1 and site 2 proteases (S1P and S2P) to generate the cytosolic fragment, ATF6(N). ATF6(N) translocates to the nucleus as a functional transcription factor that upregulates expression of a variety of genes involved in ER quality control processes.
